Antithrombin alfa (INN/USAN)
KEGG drug D08858
Also called: Atryn (TN)

Properties
* Formula: C2191H3451N583O656S18
* Exact mass: 49001.9576
* Mol weight: 49032.56
* Type: Peptide
* Sequence: HGSPVDICTA KPRDIPMNPM CIYRSPEKKA TEDEGSEQKI PEATNRRVWE LSKANSRFAT TFYQHLADSK NDNDNIFLSP LSISTAFAMT KLGACNDTLQ QLMEVFKFDT ISEKTSDQIH FFFAKLNCRL YRKANKSSKL VSANRLFGDK SLTFNETYQD ISELVYGAKL QPLDFKENAE QSRAAINKWV SNKTEGRITD VIPSEAINEL TVLVLVNTIY FKGLWKSKFS PENTRKELFY KADGESCSAS MMYQEGKFRY RRVAEGTQVL ELPFKGDDIT MVLILPKPEK SLAKVEKELT PEVLQEWLDE LEEMMLVVHM PRFRIEDGFS LKEQLQDMGL VDLFSPEKSK LPGIVAEGRD DLYVSDAFHK AFLEVNEEGS EAAASTAVVI AGRSLNPNRV TFKANRPFLV FIREVPLNTI IFMGRVANPC VK (Disulfide bridge: 8-128, 21-95, 247-430; Glycosylation site: 95, 135, 155, 192)

Efficacy
* Anticoagulant

Diseases
* Hereditary antithrombin deficiency

Class
* Blood modifier agent
* DG01950  Antithrombotic agent
* DG01709  Heparin anticoagulant
* DG03285  Antithrombin

Classification
* Anatomical Therapeutic Chemical (ATC) classification > B BLOOD AND BLOOD FORMING ORGANS > B01 ANTITHROMBOTIC AGENTS > B01A ANTITHROMBOTIC AGENTS > B01AB Heparin group > B01AB02 Antithrombin III
* Drug groups > Blood modifier agent > DG01950  Antithrombotic agent > DG01709  Heparin anticoagulant > DG03285  Antithrombin
* New drug approvals in Europe [br08329.html] > European public assessment reports (EPAR) authorised medicine

Comment
* Recombinant human antithrombin
* ATC code: B01AB02

Cross-references
* CAS: 84720-88-7
* PubChem: 96025541
